Pathway figure: Functional selectivity of the adenosine A3 receptor
Paper: Functional selectivity of adenosine receptor ligands. Dennis Verzijl, et al. Purinergic Signal. 2011 Jun;7(2):171-192. PMC3146648, F5
Text mining of the figure suggests these Homo sapiens genes: MAPK1, MAPK3, CPA1

Caption: Functional selectivity of the adenosine A3 receptor. Ligands with a bias towards β-arrestin-mediated signaling versus a Gαi-dependent pathway have been identified. Ligands that are antagonists for Gαi-mediated cAMP inhibition such as DMPA, CCPA, MRS1760, and MRS542 act as partial agonists for β-arrestin translocation. Interestingly, amongst the compounds that act as full agonists for both pathways, i.e., NECA, MRS3558, IB-MECA, Cl-IB-MECA, CGS21680, and CPA, both the nonspecific agonist NECA and the A3R-specific agonist MRS3558 show faster β-arestin translocation rates. DBXRM, a full agonist for the Gαipathway, was a partial agonist for β-arrestin signaling. Besides these evident examples of functional selectivity, there are conflicting reports of the effects A3R ligands have on apoptosis and proliferation. Since in many of these studies very high ligand concentrations were used, care must be taken when drawing conclusions about biased effects on cell growth. See references in the text for more detailed information
